Gm5468: innate immunity interactions
Curated in InnateDB. Organism: Mus musculus.

Complex of 45 interactors (physical association; Oasl1 dna, Irf7 dna, Fgl2 dna, Ccl5 dna, Edil3 dna, Hist1h2bb dna, Il10 dna, Rsad2 dna, Ccrn4l dna, Mx1 dna, Cd72 dna, Ifih1 dna, Cmpk2 dna, Zfp583 dna, Cbr2 dna, Oas3 dna, Mx2 dna, Gpr85 dna, Ifi27l2a dna, Bank1 dna, Olfr1230 dna, Oasl2 dna, Il27 dna, Stard6 dna, Ddx60 dna, Ddhd1 dna, Nusap1 dna, Nt5c3 dna, Rtp4 dna, Mrto4 dna, Cenpw dna, Htr2a dna, Siglec1 dna, Fbxo39 dna, Rad51 dna, Usp18 dna, Cdkn2c dna, Rdh14 dna, Plk1 dna, Ddx58 dna, Gm5129 dna, Dhx58 dna). chromatin immunoprecipitation assay, macrophage, bone marrow, PMID 22982991